Curated chemical-gene interactions, Comparative Toxicogenomics Database
Organism: Drosophila suzukii

Effects on cell and tissue processes:
- the compound results in decreased glutathione transferase activity, in Tissues (PMID 27607409)

Compound: citral (MeSH C007076)
